EC 3.2.1.17: lysozyme (BRENDA) (part 5 of 14)

Inhibitors (-) (continued):
- ICl; Carica papaya [Howard 1967]
- inhibitor of vertebrate lysozyme (Escherichia coli inhibitor of vertebrate lysozyme. Electrostatic interactions makes a dominant contribution to inhibition. Weaker binding mode between Ivy and goose lysozyme compared to hen lysozyme); Anser anser [Kyomuhendo 2008]
- inhibitor of vertebrate lysozyme (i.e. Escherichia coli inhibitor of vertebrate lysozyme. Electrostatic interactions makes a dominant contribution to inhibition. Weaker binding mode between Ivy and goose lysozyme compared to hen lysozyme); Gallus gallus [Kyomuhendo 2008]
- Ivy (lysozyme inhibitor from Escherichia coli, strong inhibition); Anser sp., Gallus gallus, Tequatrovirus T4 [Callewaert 2005]
- KCl; Lederbergvirus P22 [Koteswara Rao 1971]
- lipoprotein (lipoprotein in bound form, in presence of 0-5 mM NaCl); Gallus gallus [Wang 1991]
- lysozyme inhibitory protein Ivy (homodimeric antitoxin, inhibitor of vertebrate lysozyme, from Escherichia coli); Homo sapiens [Lamppa 2013]
- MgCl2; Lederbergvirus P22, Pseudomonas aeruginosa [Koteswara Rao 1971, Wang 1997]
- MliC (i.e. membrane bound lysozyme inhibitor of C-type lysozyme, crystallization data in complex with chicken egg white lysozyme. The invariant loop of MliC plays a crucial role in the inhibition by its insertion to the active site cleft of the lysozyme, where the loop forms hydrogen and ionic bonds with the catalytic residues); Gallus gallus [Yum 2009]
- MliC (i.e. membrane bound lysozyme inhibitors of c-type lysozyme, isolated from Escherichia coli and Pseudomonas aeruginosa, possess lysozyme inhibitory activity and confer increased lysozyme tolerance upon expression in Escherichia coli. Related to a group of proteins with a common conserved COG3895 domain); Gallus gallus [Callewaert 2008]
- Mn2+; Pseudomonas aeruginosa [Wang 1997]
- Mn2+ (0.01 M, 17% inhibition); Bacillus sp. (in: Bacteria) [Yan 2008]
- mucin (inactivation of the wild-type enzyme at high concentrations); Homo sapiens [Gill 2011]
- N,N',N''-triacetylchitotriose (competitive. Preincubation at neutral pH impairs aggregation of lysozyme and fibrillogenesis at pH 12.2. Lysozyme-chitotriose complex at pH 12.2 displays reduced thioflavin T and 8-anilino-1-naphthalene sulfonic acid fluorescence, small oligomers but no amyloid fibrils, absence of large aggregates, marginally more helical content, and more than 70% of enzymatic activity after 24 h); Gallus gallus [Kumar 2009]
- N-acetylglucosamine; Bos taurus, Nilssonia gangetica, Nephtys hombergii, Brassica sp., Ficus sp., Gallus gallus, Clostridium acetobutylicum [Pahud 1982, Gayen 1977, Perin 1973, Bernier 1971, Glazer 1969, Bernard 1990, Croux 1992]
- N-acetylmuramic acid; Bos taurus [Pahud 1982]
- N-bromosuccinimide (pH 4); Carica papaya [Howard 1967]
- Na+ (14% inhibition at 10 mM, 81% at 100 mM; activates the native enzyme 3.43fold at 50 mM, the recombinant enzyme 4.3fold at 100 mM, inhibition of native, not recombinant, enzyme at 200 mM); Salmo salar [Myrnes 2013]
- NaCl; Lederbergvirus P22 [Koteswara Rao 1971]
- NaCl (almost complete inhibition at 0.8 M); Hirudo medicinalis [Kurdyumov 2015]
- NiCl (1 mM); Xanthomonas phage Xo411 [Lee 2006]
- NiSO4 (10 mM); Lactobacillus phage phigaY [Sugahara 2007]
- Nuclear lysozyme inhibitor (other subcellular lysozymes except nuclear are unaffected); Rattus norvegicus [Sidhan 1981]
- PliC (i.e. periplasmic lysozyme inhibitor of c-type lysozyme, isolated by affinity chromatography from a periplasmic extract of Salmonella enteritidis and related to a group of proteins with a common conserved COG3895 domain); Gallus gallus [Callewaert 2008]
- PliI (periplasmic lysozyme inhibitor of the I-type lysozyme from Aeromonas hydrophila has a high affinity for I-type lysozyme, but does not bind or inhibit vertebrate C- or G-type lysozymes); Ruditapes philippinarum [Van Herreweghe 2010]
- poly-alpha,D-Na-glutamate (in presence of 0-100 mM NaCl); Gallus gallus [Wang 1991]
- poly-gamma,D-Na-glutamate (in presence of 0-100 mM NaCl); Gallus gallus [Wang 1991]
- poly-L-lysine; Triticum aestivum [Audy 1988]
- porcine gastric mucin (inhibits activity of lysozyme in solution in a pH-dependent manner. The amount of inhibition is dependent on mucin concentration, incubation time and temperature, and the structural integrity of the mucin); Gallus gallus, Homo sapiens [Park 2006]
- potassium hyaluronate (in presence of 0-5 mM NaCl); Gallus gallus [Wang 1991]
- RNA (yeast RNA in presence of 0-50 mM NaCl); Gallus gallus [Wang 1991]
- SDS; Staphylococcus aureus [Hawiger 1968]
- Sodium citrate (above 0.1 M); Staphylococcus aureus [Hawiger 1968]
- Zn(NO3)2 (10 mM); Lactobacillus phage phigaY [Sugahara 2007]
- ZnCl2; Triticum aestivum, Pseudomonas aeruginosa [Audy 1988, Wang 1997]
- ZnCl2 (10 mM); Lactobacillus phage phigaY [Sugahara 2007]
- ZnCl2 (inhibits at 2-30 mM); Ruditapes philippinarum [Kim 2012]

KM:
- Michaelis-Menten curve of lysozyme in the presence and absence of gold nanorods; Gallus gallus [Moghadam 2011]
- Michaelis-Menten kinetics of adsorbed on rod-shaped gold nanostructures and free enzyme; Gallus gallus [Moghadam 2012]
- Michaelis-Menten kinetics with cell suspension of Oenococcus oeni at pH 3.2 and pH 4.5 of free and immobilized enzyme, overview; Gallus gallus [Liburdi 2012]
- binding constants and thermodynamics of Ca2+ and Mg2+ binding, overview; Equus caballus [Permyakov 2010]
- the reaction follows a Michaelis-Menten mechanism; Gallus gallus [Calderon 2011]
- 0.0008 mM for 4-methylumbelliferyl-beta-D-N,N',N''-triacetylchitotrioside (human serum albumin-bound enzyme, pH 5.2, 37°C); Gallus gallus [Calderon 2011]
- 0.001 mM for 4-methylumbelliferyl-beta-D-N,N',N''-triacetylchitotrioside (free enzyme, pH 5.2, 37°C); Gallus gallus [Calderon 2011]
- 8.33 mM for p-nitrophenyl-N,N',N'',N''',N''''-pentaacetylchitopentaose; Liolophura japonica [Miyauchi 2007]

kcat:
- 0.015 s-1 for p-nitrophenyl-GlcNAcbeta(1-4)GlcNAcbeta(1-4)GlcNAcbeta(1-4)GlcNAcbeta(1-4)GlcNAcbeta; Homo sapiens [Xiong 2008]
- 0.076 s-1 for p-nitrophenyl-N,N',N'',N''',N''''-pentaacetylchitopentaose; Liolophura japonica [Miyauchi 2007]

Specific activity:
- 139.8 1/min * mg: decrease in absorbance; Oncorhynchus mykiss [Grinde 1988]
- 58 units per mg. One unit is defined as the amount of enzyme causing a decrease of 0.1 absorbance unit at 540 nm in 3 min of reaction at 25°C; Chelonia mydas [Thammasirirak 2006]
- 63 units per mg. One unit is defined as the amount of enzyme causing a decrease of 0.1 absorbance unit at 540 nm in 3 min of reaction at 25°C; Amyda cartilaginea [Thammasirirak 2006]
- 7400 U/mg. One unit of enzyme is defined as the amounts that caused the decrease of 0.001 units of absorbance at 550 nM per min; Xanthomonas phage Xo411 [Lee 2006]
- isoenzyme SSTL A: 45 units per mg. One unit is defined as the amount of enzyme causing a decrease of 0.1 absorbance unit at 540 nm in 3 min of reaction at 25°C; Pelodiscus sinensis [Thammasirirak 2006]
- isoenzyme SSTL B: 85 units per mg. One unit is defined as the amount of enzyme causing a decrease of 0.1 absorbance unit at 540 nm in 3 min of reaction at 25°C; Pelodiscus sinensis [Thammasirirak 2006]
- one unit lysozyme activity is defined as the amount of enzyme causing a decrase of 0.001 optical density value per minute at 25°C and pH 7.0. Specific activity of the eluted lysozyme (62580 U/mg) is higher than that obtained with a commercially available pure lysozyme Sigma (60000 U/mg); Gallus gallus [Altintas 2007]
- 0.085 µmol/min/mg (FII); Pseudomonas aeruginosa [Wang 1997]
- 0.103 µmol/min/mg (FI); Pseudomonas aeruginosa [Wang 1997]
- 0.387 µmol/min/mg (substrate: p-nitrophenyl-N,N',N'',N''',N''''-pentaacetylchitopentaose); Liolophura japonica [Miyauchi 2007]
- 1227 µmol/min/mg (purified lysozyme B, pH 7.0, 25°C); Meretrix lusoria [Kuwano 2013]
- 12500 µmol/min/mg (purified enzyme, pH 6.0, temperature not specified in the publication); Salmo salar [Myrnes 2013]
- 18800 µmol/min/mg (purified enzyme, pH 6.0, temperature not specified in the publication); Salmo salar [Myrnes 2013]
- 2.98 µmol/min/mg (substrate: p-nitrophenyl-N,N',N'',N''',N''''-pentaacetylchitopentaose); Monodonta labio [Miyauchi 2007]
- 31050 µmol/min/mg (pH 7.0, 70°C); Thermus virus IN93 [Matsushita 2008]
- 37600 µmol/min/mg (purified native enzyme, substrate Micrococcus lysodeikticus cell walls, pH 6.0, 25°C); Ruditapes philippinarum [Kim 2012]
- 4.32 µmol/min/mg (substrate: p-nitrophenyl-N,N',N'',N''',N''''-pentaacetylchitopentaose); Omphalius pfeifferi [Miyauchi 2007]
- 40000 µmol/min/mg (pH 6.2-6.3, 25°C); Gallus gallus [Lian 2012]
- 48330 µmol/min/mg (purified recombinant enzyme, pH 6.0, 22°C, substrate lyophilized Micrococcus lysodeikticus); Ictalurus punctatus [Pridgeon 2013]
- 620 µmol/min/mg (purified lysozyme A, pH 7.0, 25°C); Meretrix lusoria [Kuwano 2013]

Function:
- a nucleation process leads to the formation of non-fibrillar aggregates of lysozyme at physiological pH and 25°C, and 56°C heat-induced aggregation process of hen egg white lysozyme at pH 7.4 and mechanisms underlying aggregation, analysis by atomic force microscopy, Fourier transform infrared absorption and dynamic light scattering, overview. Occurence of a nucleation process simultaneous to a non-nucleative mechanism not leading to formation of lysozyme fibrillar aggregates but to amorphous aggregates composed of high molecular weight oligomers; Gallus gallus [Navarra 2013]
- active site structure and chemical interactions analysis using the crystal structure, PDB ID 2vb1, overview. Information on chemical interactions is contained in the topological properties of static electron densities, where the latter are electron densities after the removal of all thermal motion, topological and electron-density analysis and structure modelling. Glu35 and Asp52 residues are essential parts of the active site of the enzyme, reaction mechanism, overview; Gallus gallus [Held 2014]
- catalytic sites of lytic activity are Glu30 and Asp41, and for isopeptidase activity His107, the enzyme contains ten cysteine residues, three-dimensional homology model of the enzyme, overview; Haliotis discus discus [Bathige 2013]
- comparison of the levels of lysozyme, and peptidoglycan-lysing activity in salivary gland secretions of three species of the medicinal leech, overview; Hirudo medicinalis, Hirudo verbana, Hirudo orientalis [Baskova 2012]
- comparison of the structure, surface charge, dissociation constants, and pH optimum of the fly enzyme with the enzyme from egg white, overview; Musca domestica [Cancado 2010]
- conserved three residues essential for catalytic activity in phage-type lysozyme are Glu20, Asp29, and Thr35. Comparison of the three-dimensional models of Ruditapes philippinarum and Coxiella burnetii lysozymes; Ruditapes philippinarum [Ding 2014]
- rates of cleavage of glycosidic linkages, transglycosylation, and hydration, enzyme reaction modelling, overview; Alopochen aegyptiaca, Aix sponsa [Kawamura 2012]
- structure-function relationhip of two isozymes of the invertebrate i-type lysozyme, active site residues are Glu18 and Asp30, substrate interaction via residues P44, Y45, Y47, H94, and p98, overview; Meretrix lusoria [Kuwano 2013]
- the active site of lysozyme contains two catalytic residues, Glu35 and Asp52, which lie in a cleft to the vicinity of the largest pocket and harbor the substrate binding site; Gallus gallus [Moghadam 2011]
- the conserved residues E50 and D67 form the putative catalytic site; Scophthalmus maximus [Yu 2013]
- the modified bovine milk is a possible substitute for human milk; Homo sapiens [Yang 2011]
- the reaction follows a Michaelis-Menten mechanism; Gallus gallus [Calderon 2011]
- two catalytic residues in the active site of lysozyme, Glu35 and Asp52, lie in a cleft, close to the largest pocket, harboring the active site. Lysozymes interaction with two types of rod-shaped gold nanostructures reveals that the structure, lytic activity, and stability of the enzyme has not undergone any undesirable change. Once the protein is adsorbed onto the surface of gold nanorod/gold nanorice, it gains a more regular structure, retaining lytic activity and stability, kinetics, overview; Gallus gallus [Moghadam 2012]
- evolution (evolutionary relationships of isozymes OHLysG1, OHLysG2 and OHLysG3 with other animal lysozymes, and phylogenetic tree); Oncomelania hupensis [Zhang 2012]
- evolution (phylogenetic analysis, the enzyme shares a similar origin with the bacterial phage-type lysozyme group); Ruditapes philippinarum [Ding 2014]
- evolution (the conservative structure domains share high homology with other molluscan g-type lysozymes including the SLT domain, the substrate binding sites, the catalytic residues, three alpha-helices structures and six molluscan specific cysteines); Physella acuta [Guo 2014]
- physiological function (goose-type lysozyme in channel catfish shows activity and efficacy as plasmid DNA immunostimulant against Aeromonas hydrophila infection, overview); Ictalurus punctatus [Pridgeon 2013]
- physiological function (human lysozyme is a key component of the innate immune system. But the wild type protein fails to participate effectively in clearance of certain infections due to inherent functional limitations. For example, wild type lysozymes are subject to electrostatic sequestration and inactivation by anionic biopolymers in the infected airway. A charge engineered variant of human lysozyme possesses improved antibacterial activity in the presence of disease associated inhibitory molecules); Homo sapiens [Gill 2011]
- physiological function (influence of the chemical chaperones 4-hexylresorcinol, and 5-methylresorcinol on the structure, equilibrium fluctuations, and functional activity of the hydrophilic enzyme lysozyme, molecular dynamics, overview); Gallus gallus [Krupyanskii 2011]
- physiological function (isoform lysc is involved in the whitefly immune system while isoforms lysi1 and lysi2 play a role in digestion or nutrition absorption); Bemisia tabaci [Wang 2018]
- physiological function (isoforms LysG and LysC have the potential for immune defense system against bacterial infection); Acipenser dabryanus [Zhang 2018]
- physiological function (lysozyme activates Enterococcus faecium to induce necrotic cell death in macrophages in vitro and in vivo. Pretreatment of Enterococcus faecium with lysozyme and subsequently with broad spectrum protease considerably reduces cell death, suggesting that a bacterial surface protein is causative for cell death induction.); Mus musculus [Groebner 2010]
- physiological function (lysozyme can act as a natural antibiotic); Bacillus licheniformis [Zhang 2014]
- physiological function (lysozyme is a key component of the innate immune system and plays an important role in antibacterial infection, the c-type lysozyme participate in innate immune defense against extracellular bacterial pathogens, in particular those of Gram-positive nature, e.g. Edwardsiella tarda TX1, Pseudomonas fluorescens TSS, and Vibrio anguillarum C312. The enzyme is able to inhibit the growth of several fish bacterial pathogens in a manner that depended on the dose of the protein); Scophthalmus maximus [Yu 2013]
- physiological function (lysozyme plays an important role in human innate immunity by causing bacterial cell lysis. Recombinant HlysG2 inhibits Gram-positive bacterial growth, but does not inhibit Gram-negative bacterial and Candida albicans growth. HLysG2 is a potent antibacterial protein that may play a role in the innate immunity of the human eye); Homo sapiens [Huang 2011]
- physiological function (lysozymes represent important innate immune components against bacteria); Salmo salar [Myrnes 2013]
- physiological function (the enzyme activates the human sweet taste receptor T1R2/T1R3); Gallus gallus, Homo sapiens [Matano 2015]
- physiological function (the enzyme causes cell lysis by cleaving the beta-(1-4) glycosidic linkages between N-acetylmuramic acid and N-acetylglucosamine in the peptidoglycan layer of Gram-positive bacteria); Gallus gallus [Liburdi 2012]
- physiological function (the enzyme is the important molecule in shrimp antimicrobial and antiviral response); Penaeus penicillatus [Cai 2019]
- physiological function (the enzyme serves as an important innate immunity factor and plays a key defense role during host-pathogen interactions in sea cucumbers); Apostichopus japonicus [Li 2018]
- physiological function (the enzyme, free or immobilized on silver nanoparticles, shows antibacterial activity against Escherichia coli strain 2809); Gallus gallus [Ernest 2014]
- physiological function (the high efficiency of lysozyme in inhibiting gram-positive bacteria is caused by its ability to cleave the beta-(1,4)-glycosidic bond between N-acetylmuramic acid and N-acetylglucosamine of bacterial cell wall peptidoglycans); Gallus gallus [Wu 2019]
- physiological function purified refolded recombinant enzyme exhibits antibacterial activity against Bacillus megaterium and Micrococcus luteus; Agrius convolvuli [Park 2012]

Expression:
- isoforms lysi1 and lysi2 expression are basically not induced after fungal infection and begomovirus acquisition; Bemisia tabaci [Wang 2018]
- real-time PCR analysis reveals that in macrophages g-type lysozyme shows a constitutive gene expression level independent of lipopolysaccharides; Salmo salar [Myrnes 2013]
- down-regulated (24 h fasting induces a decrease in the mRNA levels of lysozyme in the intestine); Suncus murinus [Takemi 2019]
- up-regulated (Aeromonas hydrophila infection causes a significant increase in blood for both lysozyme types LysG and LysC); Acipenser dabryanus [Zhang 2018]
- up-regulated (challenge with the pathogen Vibrio splendidus and lipopolysaccharide stimulation both significantly up-regulates the mRNA expression of the enzyme); Apostichopus japonicus [Li 2018]
- up-regulated (enzyme mRNA expression is induced following bacterial (Vibrio parahaemolyticus and Listeria monocytogenes) and viral (viral hemorrhagic septicemia virus) challenges); Haliotis discus discus [Bathige 2013]
- up-regulated (expression of the isozymes is induced by infection with Schistosoma japonicum, the induction level is highest in isozyme OHLysG2, induction of isozyme OHLysG3 is rather slight, overview); Oncomelania hupensis [Zhang 2012]
- up-regulated (isoform lysc expression is significantly upregulated after fungal infection and begomovirus acquisition); Bemisia tabaci [Wang 2018]
- up-regulated (lysozyme shows increased activity in response to elevated CO2); Hippoglossus hippoglossus [Bresolin de Souza 2016]
- up-regulated (real-time PCR analysis reveals that the c-type lysozyme transcription in macrophages is highly inducible by lipopolysaccharide); Salmo salar [Myrnes 2013]
- up-regulated (the enzyme expression in hemocytes, hepatopancreas and gills increases significantly after challenge with Aeromonas hydrophila); Cristaria plicata [Dai 2015]
- up-regulated (the enzyme expression in induced in gills by lipopolysaccharide, peptidoglycan, polyinosinic-polycytidylic acid, and whole glucan particles challenge); Ruditapes philippinarum [Ding 2014]
- up-regulated (the expression levels of the enzyme are significantly upregulated in gill, intestine and hemocytes when challenged with white spot syndrome virus and Vibrio alginolyticus); Penaeus penicillatus [Cai 2019]

References:
[Audy 1988] Audy, P.; Trudel, J.; Asselin, A. Purification and characterization of a lysozyme from wheat germ (1988), Plant Sci., 58, 43-50.
[Grinde 1988] Grinde, B.; Jolles, J.; Jolles, P. Purification and characterization of two lysozymes from rainbow trout (Salmo gairdneri) (1988), Eur. J. Biochem., 173, 269-273.
[Pahud 1982] Pahud, J.J.; Widmer, F. Calf rennet lysozyme (1982), Biochem. J., 201, 661-664.
[Sidhan 1981] Sidhan, V.; Gurnani, S. Isolation and characterization of multiple forms of rat liver lysozymes (1981), Agric. Biol. Chem., 45, 1817-1823.
[Gayen 1977] Gayen, S.K.; Som, S.; Sinha, N.K.; Sen, A. Lysozymes in egg whites of toroises and turtle. Purification and properties of egg white lysozyme of Trionyx gangeticus cuvier (1977), Arch. Biochem. Biophys., 183, 432-442.
[Wang 1991] Wang, S.L.; Murao, S.; Arai, M. Inhibition of lysozyme activity by acidic polymers (1991), Agric. Biol. Chem., 55, 1401-1402.
[Perin 1973] Perin, J.P.; Jolles, P. The lysozyme of Nephthys hombergii (Annelid). II. Study of some enzymatic properties (1973), Mol. Cell. Biochem., 2, 189-195.
[Koteswara Rao 1971] Koteswara Rao, G.R.; Burma, D.P. Purification and properties of phage P22-induced lysozyme (1971), J. Biol. Chem., 246, 6474-6479.
[Bernier 1971] Bernier, I.; van Leemputten, E.; Horisberger, M.; Bush, D.A.; Jolles, P. The turnip lysozyme (1971), FEBS Lett., 14, 100-104.
[Howard 1967] Howard, J.B.; Glazer, A.N. Studies of the physicochemical and enzymatic properties of papaya lysozyme (1967), J. Biol. Chem., 242, 5715-5723.
[Hawiger 1968] Hawiger, J. Purification and properties of lysozyme produced by Staphylococcus aureus (1968), J. Bacteriol., 95, 376-384.
[Glazer 1969] Glazer, A.N.; Barel, A.O.; Howard, J.B.; Brown, D.M. Isolation and characterization of fig lysozyme (1969), J. Biol. Chem., 244, 3583-3589.
[Bernard 1990] Bernard, M.; Canioni, P.; Cozzone, P.; Berthou, J.; Jolles, P. Effect of inhibitors on conformational changes in hen lysozyme around thermal transition point in solution and solid state (1990), Int. J. Protein Res., 36, 46-55.
[Wang 1997] Wang, S.L.; Chang, W.T. Purification and characterization of two bifunctional chitinases/lysozymes extracellulary produced by Pseudomonas aeruginosa K-187 in a shrimp and crab shell powder medium (1997), Appl. Environ. Microbiol., 63, 380-386.
[Croux 1992] Croux, C.; Canard, B.; Goma, G.; Sucaille, P. Purification and characterization of an extracellular muramidase of Clostridium acetobutylicum ATCC 824 that acts on non-N-acetylated peptidoglycan (1992), Appl. Environ. Microbiol., 58, 1075-1081.
[Callewaert 2005] Callewaert, L.; Masschalck, B.; Deckers, D.; Nakimbugwe, D.; Atanassova, M.; Aertsen, A.; Michiels, C.W. Purification of Ivy, a lysozyme inhibitor from Escherichia coli, and characterization of its specificity for various lysozymes (2005), Enzyme Microb. Technol., 37, 205-211.
[Park 2006] Park, W.K.; Chung, J.W.; Kim, Y.K.; Chung, S.C.; Kho, H.S. Influences of animal mucins on lysozyme activity in solution and on hydroxyapatite surfaces (2006), Arch. Oral Biol., 51, 861-869.
[Thammasirirak 2006] Thammasirirak, S.; Ponkham, P.; Preecharram, S.; Khanchanuan, R.; Phonyothee, P.; Daduang, S.; Srisomsap, C.; Araki, T.; Svasti, J. Purification, characterization and comparison of reptile lysozymes (2006), Comp. Biochem. Physiol. C, 143, 209-217.
[Miyauchi 2007] Miyauchi, K.; Tsubuku, N.; Matsumiya, M.; Mochizuki, A. Characterization of lysozymes from three shellfish (2007), Fish. Sci., 73, 1404-1406.
[Yan 2008] Yan, C.L.; Ding, B.X.; Lan, X.M.; Guo, S.B.; Xie, Y.Y.; Wang, C.B. The toxicity study on marine low-temperature lysozyme (2008), Food Chem. Toxicol., 46, 604-609.
[Sugahara 2007] Sugahara, K.; Yokoi, K.J.; Nakamura, Y.; Nishino, T.; Yamakawa, A.; Taketo, A.; Kodaira, K. Mutational and biochemical analyses of the endolysin Lys(gaY) encoded by the Lactobacillus gasseri JCM 1131T phage phi gaY (2007), Gene, 404, 41-52.
[Altintas 2007] Altintas, E.B.; Tuezmen, N.; Candan, N.; Denizli, A. Use of magnetic poly(glycidyl methacrylate) monosize beads for the purification of lysozyme in batch system (2007), J. Chromatogr. B, 853, 105-113.
[Lee 2006] Lee, C.N.; Lin, J.W.; Chow, T.Y.; Tseng, Y.H.; Weng, S.F. A novel lysozyme from Xanthomonas oryzae phage varphiXo411 active against Xanthomonas and Stenotrophomonas (2006), Protein Expr. Purif., 50, 229-237.
[Matsushita 2008] Matsushita, I.; Yanase, H. A novel thermophilic lysozyme from bacteriophage phiIN93 (2008), Biochem. Biophys. Res. Commun., 377, 89-92.
[Yum 2009] Yum, S.; Kim, M.J.; Xu, Y.; Jin, X.L.; Yoo, H.Y.; Park, J.W.; Gong, J.H.; Choe, K.M.; Lee, B.L.; Ha, N.C. Structural basis for the recognition of lysozyme by MliC, a periplasmic lysozyme inhibitor in Gram-negative bacteria (2009), Biochem. Biophys. Res. Commun., 378, 244-248.
[Kumar 2009] Kumar, S.; Ravi, V.K.; Swaminathan, R. Suppression of lysozyme aggregation at alkaline pH by tri-N-acetylchitotriose (2009), Biochim. Biophys. Acta, 1794, 913-920.
[Xiong 2008] Xiong, R.; Chen, J.; Chen, J. Secreted expression of human lysozyme in the yeast Pichia pastoris under the direction of the signal peptide from human serum albumin (2008), Biotechnol. Appl. Biochem., 51, 129-134.
[Kyomuhendo 2008] Kyomuhendo, P.; Nilsen, I.W.; Brandsdal, B.O.; Smalas, A.O. Structural evidence for lack of inhibition of fish goose-type lysozymes by a bacterial inhibitor of lysozyme (2008), J. Mol. Model., 14, 777-788.
[Callewaert 2008] Callewaert, L.; Aertsen, A.; Deckers, D.; Vanoirbeek, K.G.; Vanderkelen, L.; Van Herreweghe, J.M.; Masschalck, B.; Nakimbugwe, D.; Robben, J.; Michiels, C.W. A new family of lysozyme inhibitors contributing to lysozyme tolerance in gram-negative bacteria (2008), PLoS Pathog., 4, e1000019.
[Van Herreweghe 2010] Van Herreweghe, J.M.; Vanderkelen, L.; Callewaert, L.; Aertsen, A.; Compernolle, G.; Declerck, P.J.; Michiels, C.W. Lysozyme inhibitor conferring bacterial tolerance to invertebrate type lysozyme (2010), Cell. Mol. Life Sci., 67, 1177-1188.
[Krupyanskii 2011] Krupyanskii, Y.; Knox, P.; Loiko, N.; Abdulnasirov, E.; Korotina, O.; Stepanov, S.; Zakharova, N.; Nikolaev, Y.; El-Registan, G.; Rubin, A. Influence of chemical chaperones on the properties of lysozyme and the reaction center protein from Rhodobacter sphaeroides (2011), Biofizika, 56, 8-23.
[Groebner 2010] Groebner, S.; Fritz, E.; Schoch, F.; Schaller, M.; Berger, A.C.; Bitzer, M.; Autenrieth, I.B. Lysozyme activates Enterococcus faecium to induce necrotic cell death in macrophages (2010), Cell. Mol. Life Sci., 67, 3331-3344.
[Cancado 2010] Cancado, F.C.; Barbosa, J.A.; Marana, S.R. Role of the triad N46, S106 and T107 and the surface charges in the determination of the acidic pH optimum of digestive lysozymes from Musca domestica (2010), Comp. Biochem. Physiol. B, 155, 387-395.
[Moghadam 2011] Moghadam, T.T.; Ranjbar, B.; Khajeh, K.; Etezad, S.M.; Khalifeh, K.; Ganjalikhany, M.R. Interaction of lysozyme with gold nanorods: conformation and activity investigations (2011), Int. J. Biol. Macromol., 49, 629-636.
[Huang 2011] Huang, P.; Li, W.S.; Xie, J.; Yang, X.M.; Jiang, D.K.; Jiang, S.; Yu, L. Characterization and expression of HLysG2, a basic goose-type lysozyme from the human eye and testis (2011), Mol. Immunol., 48, 524-531.
[Gill 2011] Gill, A.; Scanlon, T.C.; Osipovitch, D.C.; Madden, D.R.; Griswold, K.E. Crystal structure of a charge engineered human lysozyme having enhanced bactericidal activity (2011), PLoS ONE, 6, e16788.
[Yang 2011] Yang, B.; Wang, J.; Tang, B.; Liu, Y.; Guo, C.; Yang, P.; Yu, T.; Li, R.; Zhao, J.; Zhang, L.; Dai, Y.; Li, N. Characterization of bioactive recombinant human lysozyme expressed in milk of cloned transgenic cattle (2011), PLoS ONE, 6, e17593.
[Calderon 2011] Calderon, C.; Abuin, E.; Lissi, E.; Montecinos, R. Effect of human serum albumin on the kinetics of 4-methylumbelliferyl-beta-D-N-N'-N'' triacetylchitotrioside hydrolysis catalyzed by hen egg white lysozyme (2011), Protein J., 30, 367-373.
[Permyakov 2010] Permyakov, S.; Khokhlova, T.; Uversky, V.; Permyakov, E. Analysis of Ca2+/Mg2+ selectivity in alpha-lactalbumin and Ca2+-binding lysozyme reveals a distinct Mg2+-specific site in lysozyme (2010), Proteins, 78, 2609-2624.
[Held 2014] Held, J.; van Smaalen, S. The active site of hen egg-white lysozyme: flexibility and chemical bonding (2014), Acta Crystallogr. Sect. D, 70, 1136-1146.
[Park 2012] Park, S.; Yoe, S. Overexpression and purification of recombinant lysozyme from Agrius convolvuli expressed as inclusion body in Escherichia coli (2012), Anim. Cells Sys., 16, 455-461.
[Liburdi 2012] Liburdi, K.; Straniero, R.; Benucci, I.; Vittoria Garzillo, A.M.; Esti, M. Lysozyme immobilized on micro-sized magnetic particles: kinetic parameters at wine pH (2012), Appl. Biochem. Biotechnol., 166, 1736-1746.
[Ernest 2014] Ernest, V.; Gajalakshmi, S.; Mukherjee, A.; Chandrasekaran, N. Enhanced activity of lysozyme-AgNP conjugate with synergic antibacterial effect without damaging the catalytic site of lysozyme (2014), Artif. Cells Nanomed. Biotechnol., 42, 336-343.
[Baskova 2012] Baskova, I.; Kharitonova, O.; Zavalova, L. Lysozyme activity of the salivary gland secretion of the medicinal leeches H. verbana, H. medicinalis, and H. orientalis (2012), Biochemistry (Moscow), 6, 138-143.
[Navarra 2013] Navarra, G.; Troia, F.; Militello, V.; Leone, M. Characterization of the nucleation process of lysozyme at physiological pH: primary but not sole process (2013), Biophys. Chem., 177-178, 24-33.
[Kawamura 2012] Kawamura, S.; Toshima, G.; Chijiiwa, Y.; Torikata, T.; Araki, T. Amino acid sequence of Egyptian goose egg-white lysozyme and effects of amino acid substitution on the enzymatic activity (2012), Biosci. Biotechnol. Biochem., 76, 691-698.
[Kuwano 2013] Kuwano, Y.; Yoneda, K.; Kawaguchi, Y.; Araki, N.; Araki, T. The complete amino acid sequence and enzymatic properties of an i-type lysozyme isolated from the common orient clam (Meretrix lusoria) (2013), Biosci. Biotechnol. Biochem., 77, 2269-2277.
[Zhang 2012] Zhang, S.; Zhu, D.; Chang, M.; Zhao, Q.; Jiao, R.; Huang, B.; Fu, J.; Liu, Z.; Nie, P. Three goose-type lysozymes in the gastropod Oncomelania hupensis: cDNA sequences and lytic activity of recombinant proteins (2012), Dev. Comp. Immunol., 36, 241-246.
[Myrnes 2013] Myrnes, B.; Seppola, M.; Johansen, A.; Overb?, K.; Callewaert, L.; Vanderkelen, L.; Michiels, C.W.; Nilsen, I.W. Enzyme characterisation and gene expression profiling of Atlantic salmon chicken- and goose-type lysozymes (2013), Dev. Comp. Immunol., 40, 11-19.
[Bathige 2013] Bathige, S.D.; Umasuthan, N.; Kasthuri, S.R.; Whang, I.; Lim, B.S.; Nam, B.H.; Lee, J. A bifunctional invertebrate-type lysozyme from the disk abalone, Haliotis discus discus: genome organization, transcriptional profiling and biological activities of recombinant protein (2013), Dev. Comp. Immunol., 41, 282-294.
[Ding 2014] Ding, J.; Wang, R.; Yang, F.; Zhao, L.; Qin, Y.; Zhang, G.; Yan, X. Identification and characterization of a novel phage-type like lysozyme from Manila clam, Ruditapes philippinarum (2014), Dev. Comp. Immunol., 47, 81-89.
[Yu 2013] Yu, L.P.; Sun, B.G.; Li, J.; Sun, L. Characterization of a c-type lysozyme of Scophthalmus maximus: expression, activity, and antibacterial effect (2013), Fish Shellfish Immunol., 34, 46-54.
[Pridgeon 2013] Pridgeon, J.W.; Klesius, P.H.; Dominowski, P.J.; Yancey, R.J.; Kievit, M.S. Recombinant goose-type lysozyme in channel catfish: lysozyme activity and efficacy as plasmid DNA immunostimulant against Aeromonas hydrophila infection (2013), Fish Shellfish Immunol., 35, 1309-1319.
[Guo 2014] Guo, Y.; He, H. Identification and characterization of a goose-type lysozyme from sewage snail Physa acuta (2014), Fish Shellfish Immunol., 39, 321-325.
[Kim 2012] Kim, M.; Park, M.; Jeong, Y. Purification and characterization of lysozyme from filipino venus, Ruditapes philippinarum (2012), Food Sci. Biotechnol., 21, 1463-1468.
[Moghadam 2012] Moghadam, T.T.; Ranjbar, B.; Khajeh, K. Conformation and activity of lysozyme on binding to two types of gold nanorods: a comparative study (2012), Int. J. Biol. Macromol., 51, 91-96.
[Lamppa 2013] Lamppa, J.W.; Tanyos, S.A.; Griswold, K.E. Engineering Escherichia coli for soluble expression and single step purification of active human lysozyme (2013), J. Biotechnol., 164, 1-8.
[Zhang 2014] Zhang, H.; Fu, G.; Zhang, D. Cloning, characterization, and production of a novel lysozyme by different expression hosts (2014), J. Microbiol. Biotechnol., 24, 1405-1412.
[Lian 2012] Lian, Z.; Ma, Z.; Wei, J.; Liu, H. Preparation and characterization of immobilized lysozyme and evaluation of its application in edible coatings (2012), Process Biochem., 47, 201-208.
[Kurdyumov 2015] Kurdyumov, A.S.; Manuvera, V.A.; Baskova, I.P.; Lazarev, V.N. A comparison of the enzymatic properties of three recombinant isoforms of thrombolytic and antibacterial protein - Destabilase-Lysozyme from medicinal leech (2015), BMC Biochem., 16, 27 .
[Takemi 2019] Takemi, S.; Ojima, S.; Tanaka, T.; Sakai, T.; Sakata, I. Identification and characterization of an antimicrobial peptide, lysozyme, from Suncus murinus (2019), Cell Tissue Res., 376, 401-412 .
[Matano 2015] Matano, M.; Nakajima, K.; Kashiwagi, Y.; Udaka, S.; Maehashi, K. Sweetness characterization of recombinant human lysozyme (2015), Comp. Biochem. Physiol. B, 188, 8-14 .
[Wang 2018] Wang, Z.Z.; Zhan, L.Q.; Chen, X.X. Two types of lysozymes from the whitefly Bemisia tabaci Molecular characterization and functional diversification (2018), Dev. Comp. Immunol., 81, 252-261 .
[Li 2018] Li, C.; Zhao, Y.; Liu, T.; Huang, J.; Zhang, Q.; Liu, B.; Xiao, S.; Wang, H.; Liu, B.; Wang, J.; Cong, L. The distribution and function characterization of the i type lysozyme from Apostichopus japonicus (2018), Fish Shellfish Immunol., 74, 419-425 .
[Zhang 2018] Zhang, S.; Xu, Q.; Boscari, E.; Du, H.; Qi, Z.; Li, Y.; Huang, J.; Di, J.; Yue, H.; Li, C.; Congiu, L.; Wei, Q. Characterization and expression analysis of g- and c-type lysozymes in Dabrys sturgeon (Acipenser dabryanus) (2018), Fish Shellfish Immunol., 76, 260-265 .
[Cai 2019] Cai, S.; Zhang, Y.; Wu, F.; Wu, R.; Yang, S.; Li, Y.; Xu, Y. Identification and functional characterization of a c-type lysozyme from Fenneropenaeus penicillatus (2019), Fish Shellfish Immunol., 88, 161-169 .
[Wu 2019] Wu, T.; Jiang, Q.; Wu, D.; Hu, Y.; Chen, S.; Ding, T.; Ye, X.; Liu, D.; Chen, J. What is new in lysozyme research and its application in food industry? A review (2019), Food Chem., 274, 698-709 .
[Bresolin de Souza 2016] Bresolin de Souza, K.; Asker, N.; Joensson, E.; Foerlin, L.; Sturve, J. Increased activity of lysozyme and complement system in Atlantic halibut exposed to elevated CO2 at six different temperatures (2016), Mar. Environ. Res., 122, 143-147 .
[Dai 2015] Dai, W.; Wu, D.; Zhang, M.; Wen, C.; Xie, Y.; Hu, B.; Jian, S.; Zeng, M.; Tao, Z. Molecular cloning and functional characterization of a novel i-type lysozyme in the freshwater mussel Cristaria plicata (2015), Microbiol. Immunol., 59, 744-755 .